Compound: Indole-3-carboxylate
KEGG compound C19837
Also called: Indole-3-carboxylic acid

Properties:
* Formula: C9H7NO2
* Exact mass: 161.0477
* Mol weight: 161.16

Reactions:
* Indole-3-carboxylate <=> Indole + CO2 (R09488, EC 4.1.1.92)

Cross-references:
* CAS: 771-50-6
* PubChem: 135626304
* KNApSAcK: C00000113
* PDB-CCD: ICO[PDBj]
